# Gibberellin A20 <=> Gibberellin A5
KEGG reaction R06346

[Equation]
Gibberellin A20 <=> Gibberellin A5

[Compounds]
* Gibberellin A20 (C02035, C19H24O5)
* Gibberellin A5 (C11871, C19H22O5)

[Substrate-product pairs]
* Gibberellin A20 / Gibberellin A5 (RC01597)

[Pathways]
* Diterpenoid biosynthesis (map00904)
* Biosynthesis of secondary metabolites (map01110)

[Enzymes]
* (EC 1.14.11.-)

[Comment]
* GA 3-oxidase(2-oxoglutarate dependent dioxygenase),GA3ox
* unclear reaction
